# (Gal)1 (Galf)1 (GlcNAc3Me)1
KEGG glycan G09305

[Properties]
- Mass: 559.5
- Composition: (Gal)1 (Galf)1 (GlcNAc3Me)1

[Cross-references]
- CCSD
- GlyTouCan: G80781VX
- JCGGDB: JCGG-STR014627
